Ligand: CDK12 inhibitor 2
Type: synthetic organic

Targets:
cyclin dependent kinase 12 [CDK12] (inhibitor, inhibition, selective; pIC50 7.3; human; PMID 30067358)
cyclin dependent kinase 13 [CDK13] (inhibitor, inhibition, selective; pIC50 8.0; human; PMID 30067358)
cyclin dependent kinase 7 [CDK7] (inhibitor, inhibition; pIC50 5.0; human; PMID 30067358)
cyclin dependent kinase 8 [CDK8] (inhibitor, inhibition; pIC50 5.0; human; PMID 30067358)
cyclin dependent kinase 9 [CDK9] (inhibitor, inhibition; pIC50 4.8; human; PMID 30067358)